Organism: Homo sapiens
Source: UniProt keyword, keyword

Members (167):
1. ALOX12B, ALOXE3, AMACR, ASCC3, BLM, BPGM, BRIP1, CFTR, CRELD1, CRELD2, CYP2J2, CYP2S1, DCT, DDX11, DDX11L8, DDX12P, DDX31, DEGS1, DKC1, DSE, DSEL, EBP, ECH1, ECHS1, ECI1, ECI2, EHHADH, ENOSF1, ERCC2, ERCC3, FAHD1, FAHD2A, FAHD2B, FBH1, FKBP10, FKBP11, FKBP14, FKBP1A, FKBP1B, FKBP1C, FKBP2, FKBP3, FKBP4, FKBP5, FKBP7, FKBP8, FKBP9, FUOM, GALE, GALM
2. GFUS, GLCE, GNPDA1, GNPDA2, GPI, GSTA1, GSTZ1, HELQ, HFM1, HPGDS, HSD17B4, HSD3B1, HSD3B2, HSPD1, HYI, IDI1, IDI2, ISYNA1, ITPK1, KATNA1, KATNAL1, KATNAL2, KIF1A, KIF1B, KIF5A, LSS, MCEE, MIF, MMUT, MPI, MRI1, NAXE, NKTR, P4HB, PBLD, PDIA2, PDIA3, PDIA4, PDIA5, PDIA6, PDILT, PGAM1, PGAM2, PGAM4, PGM1, PGM2, PGM2L1, PGM3, PIF1, PIN1
3. PIN4, PMM1, PMM2, PPIA, PPIAL4A, PPIAL4C, PPIAL4D, PPIAL4E, PPIAL4F, PPIAL4G, PPIAL4H, PPIB, PPIC, PPID, PPIE, PPIF, PPIG, PPIH, PPIL1, PPIL3, PPIL4, PPWD1, PTGDS, PTGES, PTGES2, PTGES3, PTGIS, PTPA, PUS1, PUS10, PUS3, PUS7, PUS7L, PUSL1, RECQL, RECQL4, RECQL5, RENBP, RPE, RPE65, RPEL1, RPIA, RPUSD2, RPUSD3, RPUSD4, RTEL1, SDSL, SPAST, SPO11, SRR
4. TBXAS1, THAP4, TMX1, TMX3, TOP1, TOP1MT, TOP2A, TOP2B, TOP3A, TOP3B, TPI1, TRUB1, TRUB2, TWNK, TXNDC5, WRN, ZGRF1

Category: Isomerase